Pathway figure: Process of cell apoptosis
Paper: ApoBDs: a paradigm shift from cellular debris to therapeutic vehicles. Zixuan Xiong, et al. Front Endocrinol (Lausanne). 2025;16(NA). PMC12310468, F1
Text mining of the figure suggests these Homo sapiens genes: BAX, FAS, TRADD, FADD
Text mining of the figure suggests these Mus musculus genes: Bax, Fas, Tradd, Fadd

Caption: The process of cell apoptosis. There are two principal apoptotic pathways. The intrinsic pathway: cells respond to stress by prompting Bax/Bak oligomerization and mitochondrial outer membrane permeabilization and the release of factors such as cytochrome c. These factors facilitate assembly of the Apaf-1-caspase-9-apoptosome, leading to caspase-3/7 activation. The extrinsic pathway: it is initiated by ligand binding to death receptors (e.g., FAS) of the TNF receptor superfamily, which recruits FADD and triggers formation of the death-inducing signaling complex (DISC), activation of initiator caspases-8 and -10, and subsequent activation of caspase-3/7 to drive apoptosis
